APOC3: pathway-derived functional interactions
Reactome functional interaction network. Organism: Homo sapiens.

- APOC3 inhibits (-) [inhibition, same complex, shared input] APOA1, APOA2, APOA4, APOB, APOE.
- APOC3 inhibits (-) and is acted on by [activation, inhibition, same complex, shared input] APOC2.
- APOC3 inhibits (-) and is acted on by [activation, inhibition] APOA5.
- APOC3 inhibits (-) and is acted on by [catalysis, inhibition] GPIHBP1, LPL.
- APOC3 is acted on by [catalysis] LDLR, LRP1, LRP2, LRP8.
- APOC3 is acted on by [expression control] ATF2, HNF4A, NFKB1, PPARA, RELA, USF1, USF2.
- APOC3 is functionally linked, without direction, to [same complex, shared input] AGRN, GPC1, GPC2, GPC3, GPC4, GPC5, GPC6, HSPG2, SDC1, SDC2, SDC3, SDC4.